a 3'-end 2',3'-cyclophospho-uridine-RNA (cpd43172) in ModelSEED biochemistry

Formed in:
- a 3'-end uridylyl-uridine-RNA <=> Uridine + a 3'-end 2',3'-cyclophospho-uridine-RNA (rxn52205)
- a 3'-end uridylyl-adenosine-RNA <=> Adenosine + a 3'-end 2',3'-cyclophospho-uridine-RNA (rxn56421)
Consumed in:
- H2O + a 3'-end 2',3'-cyclophospho-uridine-RNA <=> H+ + a 3'-end 3'-phosphouridine-RNA (rxn56427)